LPS-induced inflammatory response of the innate immune system and the anti-inflammatory effect of LPS-binding peptides/proteins from marine invertebrates
Host Defense Proteins and Peptides with Lipopolysaccharide-Binding Activity from Marine Invertebrates and Their Therapeutic Potential in Gram-Negative Sepsis. Tamara Fedorovna Solov’eva, et al. Mar Drugs. 2023 Nov;21(11). PMC10672452, F1

LPS-induced inflammatory response of the innate immune system and the anti-inflammatory effect of LPS-binding peptides/proteins from marine invertebrates. Serum protein LBP (LPS-binding protein) binds the monomer of LPS and delivers it to a CD14 molecule. CD14 transfers LPS to the ectodomain of the TLR4/MD-2 receptor complex, which leads to homodimerization of TLR4. This change in TLR4 conformation provides a binding site for adaptor molecule MyD88 (myeloid differentiation primary-response protein 88). The MyD88-dependent signaling pathway leads to the activation of nuclear factor-κβ (NF-κβ), which regulates the expression of target genes encoding pro-inflammatory mediators. The overproduction of pro-inflammatory cytokines may lead to an uncontrolled inflammatory reaction and eventually to sepsis. The binding of ILBP to LPS blocks CD14–LPS interaction and prevents the transfer of LPS to the TLR4/MD-2 complex, thus interfering with TLR4 dimerization and downstream inflammatory responses

Candidate Homo sapiens genes, from OCR of the figure and alias matching: LBP, CD14, MYD88
